The tanycyte effects on TRH release in the ME
Tanycytes control the hormonal output of the hypothalamic-pituitary-thyroid axis. Helge Müller-Fielitz, et al. Nat Commun. 2017;8:484. PMC5589884, F8

Schematic illustration of the tanycyte effects on TRH release in the ME. Activation of hypophysiotropic TRH neurons in the PVN (1) leads to TRH release in the ME (2). TRH stimulates the TRHR1-dependent Gα q/11pathway, which results in activation of the phospholipase C and increase in [Ca2+]i (3). Activation of the tanycytic Gα q/11pathway enlarges tanycytic endfeet, which may retain TRH in the ME (4) and increases the time for degradation of TRH by the upregulated TRH-DE. Overall, activation of tanycytic Gαq/11signaling results in a downregulation of the TRH release into the pituitary vessels (5)
